MNXR101814: Beta-N-acetylhexosaminidase, lysosomal

Reaction: N-acetyl-D-glucosamine + Keratan sulfate I, degradation product 23 = Keratan sulfate I, degradation product 22 + H2O
Not balanced or not checked.
Compounds:
- N-acetyl-D-glucosamine (MNXM1105935; chebi:506227), C8H15NO6, charge 0, SMILES CC(=O)N[C@H]1C(O)O[C@H](CO)[C@@H](O)[C@@H]1O
- Keratan sulfate I, degradation product 23 (MNXM8793; biggM:ksi_deg23)
- Keratan sulfate I, degradation product 22 (MNXM11986; biggM:ksi_deg22)
- H2O (WATER; mnx:WATER), H2O, charge 0, SMILES [H]O[H]

The same reaction in each source database:
- BiGG NACHEX15ly (Beta-N-acetylhexosaminidase, lysosomal): N-Acetyl-D-glucosamine + Keratan sulfate I, degradation product 23 = H2O H2O + Keratan sulfate I, degradation product 22
